RHEA:78179: a 1,3-diacylglycerol + an acyl-CoA = a triacylglycerol + CoA

Left side:
- a 1,3-diacylglycerol [1,3-diglyceride]: CHEBI:47777; formula C5H6O5R2, charge 0; SMILES [1*]C(=O)OCC(O)COC([2*])=O
- an acyl-CoA [acyl-CoA(4−)]: CHEBI:58342; formula C22H31N7O17P3SR, charge -4; SMILES [1*]C(=O)SCCNC(=O)CCNC(=O)[C@H](O)C(C)(C)COP(=O)([O-])OP(=O)([O-])OC[C@H]1O[C@@H](n2cnc3c(N)ncnc32)[C@H](O)[C@@H]1OP(=O)([O-])[O-]
Right side:
- a triacylglycerol [triglyceride]: CHEBI:17855; formula C6H5O6R3, charge 0; SMILES [1*]C(=O)OCC(COC([3*])=O)OC([2*])=O
- CoA [coenzyme A(4−)]: CHEBI:57287; formula C21H32N7O16P3S, charge -4; SMILES CC(C)(COP(=O)([O-])OP(=O)([O-])OC[C@H]1O[C@@H](n2cnc3c(N)ncnc32)[C@H](O)[C@@H]1OP(=O)([O-])[O-])[C@@H](O)C(=O)NCCC(=O)NCCS
Reaction SMILES (left to right): [1*]C(=O)OCC(O)COC([2*])=O.[1*]C(=O)SCCNC(=O)CCNC(=O)[C@H](O)C(C)(C)COP(=O)([O-])OP(=O)([O-])OC[C@H]1O[C@@H](N2C=NC3=C2N=CN=C3N)[C@H](O)[C@@H]1OP(=O)([O-])[O-]>>[1*]C(=O)OCC(COC([3*])=O)OC([2*])=O.CC(C)(COP(=O)([O-])OP(=O)([O-])OC[C@H]1O[C@@H](N2C=NC3=C2N=CN=C3N)[C@H](O)[C@@H]1OP(=O)([O-])[O-])[C@@H](O)C(=O)NCCC(=O)NCCS
Status: preliminary, chemically balanced.

Literature: PMID:15262939
